Reaction: Palmitate + CYP102A5 <-> Enzyme-ligand complex (SABIO-RK)

Bacillus cereus: unspecific monooxygenase (EC 1.14.14.1), CYP102A5 (Q81BF4). Source: Cloning, expression and characterization of a fast self-sufficient P450: CYP102A5 from Bacillus cereus (PMID 17945181).
  - CYP102A5 + Palmitate => Enzyme-ligand complex